5-methyltetrahydropteroyltri-L-glutamic acid (Saccharomyces cerevisiae): relations recorded in KEGG
These relations were computed from reaction records, so a cited paper may support only one of the underlying steps.

5-methyltetrahydropteroyltri-L-glutamic acid is used to produce L-selenomethionine.
5-methyltetrahydropteroyltri-L-glutamic acid reacts with L-selenohomocysteine.